A KEGG ortholog group

## Functional classification
* KEGG Orthology (KO) > Not Included in Pathway or Brite > Unclassified: genetic information processing > Replication and repair

Name of this ortholog: putative transposase
KEGG ortholog K07498

## Cross-references
* COG: COG3316
